Type: complex
Organism: Homo sapiens

Curated causal relations that act on it:
1. LETM1 (Mitochondrial proton/calcium exchanger protein) up-regulates [this complex] (indirect).
  Evidence (PMID 18628306; Homo sapiens, HeLa cell): LETM1 knockdown obviously reduced the formation of the supercomplexes (Fig. 5C, arrowhead). Complexes I and IV failed to form, and the assembly of complex III was significantly decreased. By contrast, the assembly of complex II (succinate dehydrogenase) and complex V (ATP synthase) – which are not proton pumps – was unaffected.
2. iron-sulfur cluster (small molecule) up-regulates the activity of [this complex] by chemical activation.
  Evidence (PMID 26083061): Respiratory chain complexes I–III depend on Fe-S clusters for function
3. Inner_mitochondrial_membrane (complex: phosphatidylethanolamine, cardiolipin, phosphatidylcholine) up-regulates [this complex] by relocalization.
  Evidence (PMID 25627476; Homo sapiens): One of the main functions of the IMM is the housing of proteins that make up the electron transport chain (ETC) which ultimately produces ATP.
4. MITRAC complex (complex: CMC1, COX14, TIMM21, COA1, COA3) up-regulates the quantity of [this complex] by relocalization.
  Evidence (PMID 23260140): Each association relies on the supply of subunits from either the cytosol or the mitochondrial matrix, suggesting that human TIM21 ushers nuclear-encoded proteins to assembly intermediates. In agreement with this, assembly of the early cytochrome c oxidase subunit COX4-1 requires TIM21, whereas it is dispensable for late-assembling subunits. The finding that TIM21 also interacts with complex I intermediates points to a more general role of TIM21 in respiratory-chain assembly. Furthermore, TIM21 appears to be tightly connected to MITRAC15, which, in contrast to TIM23 and MITRAC12, coimmunoprecipitates with TIM21 under all tested conditions. MITRAC15 associates with MITRAC and is required for complex IV but also complex I assembly.
5. MT-ND1 (NADH-ubiquinone oxidoreductase chain 1) is a component of [this complex].
  Evidence (PMID 30030361): Thus, we now know the complete mammalian cI structure [22,23] and how the subunits are organized in six modules (N, Q, ND1, ND2, ND4 and ND5) The Q-module is built through the association of NDUFA5, NDUFS2 and NDUFS3 plus NDUFS7 and NDUFS8. The chaperones NDUFAF3/C3ORF60 and NDUFAF4/C6ORF66 [36,37] remain bound to this module until the final assembly steps [34]. NDUFAF6/C8ORF38 [38] also seems to participate in the assembly of the Q-module [24,39]. NDUFAF3, 4 and 6, are necessary to maintain normal MT-ND1 synthesis [40,41]. NDUFAF5 adds a hydroxyl group to Arg73 of NDUFS7 [42] and NDUFAF7 dimethylates NDUFS2 in Arg85 [43], an essential modification for cI assembly [44]. NUBPL/IND1 delivers [4Fe–4S] clusters specifically to the N- and Q-module subunits [45,46].
6. MT-ND2 (NADH-ubiquinone oxidoreductase chain 2) is a component of [this complex].
  Evidence (PMID 30030361): Thus, we now know the complete mammalian cI structure [22,23] and how the subunits are organized in six modules (N, Q, ND1, ND2, ND4 and ND5) The ND2-module is formed by an initial intermediate that contains MT-ND2, NDUFC1 and NDUFC2 bound to NDUFAF1/CIA30 [49,50], ECSIT [51] and ACAD9 [52,53]. Then, MT-ND3 is added together with TMEM126B [54], forming a larger intermediate to which subunits MT-ND6 and MT-ND4L bind. The latest assembly stages involve the incorporation of subunits NDUFA1, NDUFA10 and NDUFS5 [24,34].
7. MT-ND3 (NADH-ubiquinone oxidoreductase chain 3) is a component of [this complex].
  Evidence (PMID 30030361): Thus, we now know the complete mammalian cI structure [22,23] and how the subunits are organized in six modules (N, Q, ND1, ND2, ND4 and ND5) The ND2-module is formed by an initial intermediate that contains MT-ND2, NDUFC1 and NDUFC2 bound to NDUFAF1/CIA30 [49,50], ECSIT [51] and ACAD9 [52,53]. Then, MT-ND3 is added together with TMEM126B [54], forming a larger intermediate to which subunits MT-ND6 and MT-ND4L bind. The latest assembly stages involve the incorporation of subunits NDUFA1, NDUFA10 and NDUFS5 [24,34].
8. MT-ND4 (NADH-ubiquinone oxidoreductase chain 4) is a component of [this complex].
  Evidence (PMID 30030361): Thus, we now know the complete mammalian cI structure [22,23] and how the subunits are organized in six modules (N, Q, ND1, ND2, ND4 and  The main ND4-module intermediate binds NDUFB1, NDUFB4, NDUFB5, NDUFB6, NDUFB10, NDUFB11 and MT-ND4
9. MT-ND4L (NADH-ubiquinone oxidoreductase chain 4L) is a component of [this complex].
  Evidence (PMID 30030361): Thus, we now know the complete mammalian cI structure [22,23] and how the subunits are organized in six modules (N, Q, ND1, ND2, ND4 and ND5) The ND2-module is formed by an initial intermediate that contains MT-ND2, NDUFC1 and NDUFC2 bound to NDUFAF1/CIA30 [49,50], ECSIT [51] and ACAD9 [52,53]. Then, MT-ND3 is added together with TMEM126B [54], forming a larger intermediate to which subunits MT-ND6 and MT-ND4L bind. The latest assembly stages involve the incorporation of subunits NDUFA1, NDUFA10 and NDUFS5 [24,34].
10. MT-ND5 (NADH-ubiquinone oxidoreductase chain 5) is a component of [this complex].
  Evidence (PMID 30030361): Thus, we now know the complete mammalian cI structure [22,23] and how the subunits are organized in six modules (N, Q, ND1, ND2, ND4 and ND5) The ND5-module corresponds to the distal part of the membrane arm and it is composed of MT-ND5, NDUFB2, NDUFB3, NDUFB7, NDUFB8, NDUFB9 and NDUFAB1
11. MT-ND6 (NADH-ubiquinone oxidoreductase chain 6) is a component of [this complex].
  Evidence (PMID 30030361): Thus, we now know the complete mammalian cI structure [22,23] and how the subunits are organized in six modules (N, Q, ND1, ND2, ND4 and ND5) The ND2-module is formed by an initial intermediate that contains MT-ND2, NDUFC1 and NDUFC2 bound to NDUFAF1/CIA30 [49,50], ECSIT [51] and ACAD9 [52,53]. Then, MT-ND3 is added together with TMEM126B [54], forming a larger intermediate to which subunits MT-ND6 and MT-ND4L bind. The latest assembly stages involve the incorporation of subunits NDUFA1, NDUFA10 and NDUFS5 [24,34].
12. NDUFA1 (NADH dehydrogenase [ubiquinone] 1 alpha subcomplex subunit 1) is a component of [this complex].
  Evidence (PMID 30030361): Thus, we now know the complete mammalian cI structure [22,23] and how the subunits are organized in six modules (N, Q, ND1, ND2, ND4 and ND5) The ND2-module is formed by an initial intermediate that contains MT-ND2, NDUFC1 and NDUFC2 bound to NDUFAF1/CIA30 [49,50], ECSIT [51] and ACAD9 [52,53]. Then, MT-ND3 is added together with TMEM126B [54], forming a larger intermediate to which subunits MT-ND6 and MT-ND4L bind. The latest assembly stages involve the incorporation of subunits NDUFA1, NDUFA10 and NDUFS5 [24,34].
13. NDUFA10 (NADH dehydrogenase [ubiquinone] 1 alpha subcomplex subunit 10, mitochondrial) is a component of [this complex].
  Evidence (PMID 30030361): Thus, we now know the complete mammalian cI structure [22,23] and how the subunits are organized in six modules (N, Q, ND1, ND2, ND4 and ND5) The ND2-module is formed by an initial intermediate that contains MT-ND2, NDUFC1 and NDUFC2 bound to NDUFAF1/CIA30 [49,50], ECSIT [51] and ACAD9 [52,53]. Then, MT-ND3 is added together with TMEM126B [54], forming a larger intermediate to which subunits MT-ND6 and MT-ND4L bind. The latest assembly stages involve the incorporation of subunits NDUFA1, NDUFA10 and NDUFS5 [24,34].
14. NDUFA11 (NADH dehydrogenase [ubiquinone] 1 alpha subcomplex subunit 11) is a component of [this complex].
  Evidence (PMID 30030361): Thus, we now know the complete mammalian cI structure [22,23] and how the subunits are organized in six modules (N, Q, ND1, ND2, ND4 and ND5)
15. NDUFA12 (NADH dehydrogenase [ubiquinone] 1 alpha subcomplex subunit 12) is a component of [this complex].
  Evidence (PMID 30030361): Thus, we now know the complete mammalian cI structure [22,23] and how the subunits are organized in six modules (N, Q, ND1, ND2, ND4 and ND5)The N-module, which is the tip of the hydrophilic arm and the last one to be incorporated [30,35], results from the assembly of NDUFV1, NDUFV2, NDUFS1 and NDUFA2 [34], to which NDUFA6, NDUFA7, NDUFA12, NDUFS4, NDUFS6 and NDUFV3 must be further associated with to complete the module [24].
16. NDUFA13 (NADH dehydrogenase [ubiquinone] 1 alpha subcomplex subunit 13) is a component of [this complex].
  Evidence (PMID 30030361): Thus, we now know the complete mammalian cI structure [22,23] and how the subunits are organized in six modules (N, Q, ND1, ND2, ND4 and ND5) The ND1-module builds around the Q-module with the help of TIMMDC1/C3ORF1 [47,48], which remains bound to the Q/ND1 subassembly until the last maturation steps. MT-ND1 joins first and then NDUFA3, NDUFA8 and NDUFA13 are added
17. NDUFA2 (NADH dehydrogenase [ubiquinone] 1 alpha subcomplex subunit 2) is a component of [this complex].
  Evidence (PMID 30030361): Thus, we now know the complete mammalian cI structure [22,23] and how the subunits are organized in six modules (N, Q, ND1, ND2, ND4 and ND5)The N-module, which is the tip of the hydrophilic arm and the last one to be incorporated [30,35], results from the assembly of NDUFV1, NDUFV2, NDUFS1 and NDUFA2 [34], to which NDUFA6, NDUFA7, NDUFA12, NDUFS4, NDUFS6 and NDUFV3 must be further associated with to complete the module [24].
18. NDUFA3 (NADH dehydrogenase [ubiquinone] 1 alpha subcomplex subunit 3) is a component of [this complex].
  Evidence (PMID 30030361): Thus, we now know the complete mammalian cI structure [22,23] and how the subunits are organized in six modules (N, Q, ND1, ND2, ND4 and ND5) The ND1-module builds around the Q-module with the help of TIMMDC1/C3ORF1 [47,48], which remains bound to the Q/ND1 subassembly until the last maturation steps. MT-ND1 joins first and then NDUFA3, NDUFA8 and NDUFA13 are added
19. NDUFA5 (NADH dehydrogenase [ubiquinone] 1 alpha subcomplex subunit 5) is a component of [this complex].
  Evidence (PMID 30030361): Thus, we now know the complete mammalian cI structure [22,23] and how the subunits are organized in six modules (N, Q, ND1, ND2, ND4 and ND5) The Q-module is built through the association of NDUFA5, NDUFS2 and NDUFS3 plus NDUFS7 and NDUFS8. The chaperones NDUFAF3/C3ORF60 and NDUFAF4/C6ORF66 [36,37] remain bound to this module until the final assembly steps [34]. NDUFAF6/C8ORF38 [38] also seems to participate in the assembly of the Q-module [24,39]. NDUFAF3, 4 and 6, are necessary to maintain normal MT-ND1 synthesis [40,41]. NDUFAF5 adds a hydroxyl group to Arg73 of NDUFS7 [42] and NDUFAF7 dimethylates NDUFS2 in Arg85 [43], an essential modification for cI assembly [44]. NUBPL/IND1 delivers [4Fe–4S] clusters specifically to the N- and Q-module subunits [45,46].
20. NDUFA6 (NADH dehydrogenase [ubiquinone] 1 alpha subcomplex subunit 6) is a component of [this complex].
  Evidence (PMID 30030361): Thus, we now know the complete mammalian cI structure [22,23] and how the subunits are organized in six modules (N, Q, ND1, ND2, ND4 and ND5)The N-module, which is the tip of the hydrophilic arm and the last one to be incorporated [30,35], results from the assembly of NDUFV1, NDUFV2, NDUFS1 and NDUFA2 [34], to which NDUFA6, NDUFA7, NDUFA12, NDUFS4, NDUFS6 and NDUFV3 must be further associated with to complete the module [24].
21. NDUFA7 (NADH dehydrogenase [ubiquinone] 1 alpha subcomplex subunit 7) is a component of [this complex].
  Evidence (PMID 30030361): Thus, we now know the complete mammalian cI structure [22,23] and how the subunits are organized in six modules (N, Q, ND1, ND2, ND4 and ND5)The N-module, which is the tip of the hydrophilic arm and the last one to be incorporated [30,35], results from the assembly of NDUFV1, NDUFV2, NDUFS1 and NDUFA2 [34], to which NDUFA6, NDUFA7, NDUFA12, NDUFS4, NDUFS6 and NDUFV3 must be further associated with to complete the module [24].
22. NDUFA8 (NADH dehydrogenase [ubiquinone] 1 alpha subcomplex subunit 8) is a component of [this complex].
  Evidence (PMID 30030361): Thus, we now know the complete mammalian cI structure [22,23] and how the subunits are organized in six modules (N, Q, ND1, ND2, ND4 and ND5) The ND1-module builds around the Q-module with the help of TIMMDC1/C3ORF1 [47,48], which remains bound to the Q/ND1 subassembly until the last maturation steps. MT-ND1 joins first and then NDUFA3, NDUFA8 and NDUFA13 are added
23. NDUFA9 (NADH dehydrogenase [ubiquinone] 1 alpha subcomplex subunit 9, mitochondrial) is a component of [this complex].
  Evidence (PMID 30030361): Thus, we now know the complete mammalian cI structure [22,23] and how the subunits are organized in six modules (N, Q, ND1, ND2, ND4 and ND5)
24. NDUFAB1 (Acyl carrier protein, mitochondrial) is a component of [this complex].
  Evidence (PMID 30030361): Thus, we now know the complete mammalian cI structure [22,23] and how the subunits are organized in six modules (N, Q, ND1, ND2, ND4 and ND5) The ND5-module corresponds to the distal part of the membrane arm and it is composed of MT-ND5, NDUFB2, NDUFB3, NDUFB7, NDUFB8, NDUFB9 and NDUFAB1
25. NDUFB1 (NADH dehydrogenase [ubiquinone] 1 beta subcomplex subunit 1) is a component of [this complex].
  Evidence (PMID 30030361): Thus, we now know the complete mammalian cI structure [22,23] and how the subunits are organized in six modules (N, Q, ND1, ND2, ND4 and  The main ND4-module intermediate binds NDUFB1, NDUFB4, NDUFB5, NDUFB6, NDUFB10, NDUFB11 and MT-ND4
26. NDUFB10 (NADH dehydrogenase [ubiquinone] 1 beta subcomplex subunit 10) is a component of [this complex].
  Evidence (PMID 30030361): Thus, we now know the complete mammalian cI structure [22,23] and how the subunits are organized in six modules (N, Q, ND1, ND2, ND4 and  The main ND4-module intermediate binds NDUFB1, NDUFB4, NDUFB5, NDUFB6, NDUFB10, NDUFB11 and MT-ND4
27. NDUFB11 (NADH dehydrogenase [ubiquinone] 1 beta subcomplex subunit 11, mitochondrial) is a component of [this complex].
  Evidence (PMID 30030361): Thus, we now know the complete mammalian cI structure [22,23] and how the subunits are organized in six modules (N, Q, ND1, ND2, ND4 and  The main ND4-module intermediate binds NDUFB1, NDUFB4, NDUFB5, NDUFB6, NDUFB10, NDUFB11 and MT-ND4
28. NDUFB2 (NADH dehydrogenase [ubiquinone] 1 beta subcomplex subunit 2, mitochondrial) is a component of [this complex].
  Evidence (PMID 30030361): Thus, we now know the complete mammalian cI structure [22,23] and how the subunits are organized in six modules (N, Q, ND1, ND2, ND4 and ND5) The ND5-module corresponds to the distal part of the membrane arm and it is composed of MT-ND5, NDUFB2, NDUFB3, NDUFB7, NDUFB8, NDUFB9 and NDUFAB1
29. NDUFB3 (NADH dehydrogenase [ubiquinone] 1 beta subcomplex subunit 3) is a component of [this complex].
  Evidence (PMID 30030361): Thus, we now know the complete mammalian cI structure [22,23] and how the subunits are organized in six modules (N, Q, ND1, ND2, ND4 and ND5) The ND5-module corresponds to the distal part of the membrane arm and it is composed of MT-ND5, NDUFB2, NDUFB3, NDUFB7, NDUFB8, NDUFB9 and NDUFAB1
30. NDUFB4 (NADH dehydrogenase [ubiquinone] 1 beta subcomplex subunit 4) is a component of [this complex].
  Evidence (PMID 30030361): Thus, we now know the complete mammalian cI structure [22,23] and how the subunits are organized in six modules (N, Q, ND1, ND2, ND4 and  The main ND4-module intermediate binds NDUFB1, NDUFB4, NDUFB5, NDUFB6, NDUFB10, NDUFB11 and MT-ND4
31. NDUFB5 (NADH dehydrogenase [ubiquinone] 1 beta subcomplex subunit 5, mitochondrial) is a component of [this complex].
  Evidence (PMID 30030361): Thus, we now know the complete mammalian cI structure [22,23] and how the subunits are organized in six modules (N, Q, ND1, ND2, ND4 and  The main ND4-module intermediate binds NDUFB1, NDUFB4, NDUFB5, NDUFB6, NDUFB10, NDUFB11 and MT-ND4
32. NDUFB6 (NADH dehydrogenase [ubiquinone] 1 beta subcomplex subunit 6) is a component of [this complex].
  Evidence (PMID 30030361): Thus, we now know the complete mammalian cI structure [22,23] and how the subunits are organized in six modules (N, Q, ND1, ND2, ND4 and  The main ND4-module intermediate binds NDUFB1, NDUFB4, NDUFB5, NDUFB6, NDUFB10, NDUFB11 and MT-ND4
33. NDUFB7 (NADH dehydrogenase [ubiquinone] 1 beta subcomplex subunit 7) is a component of [this complex].
  Evidence (PMID 30030361): Thus, we now know the complete mammalian cI structure [22,23] and how the subunits are organized in six modules (N, Q, ND1, ND2, ND4 and ND5) The ND5-module corresponds to the distal part of the membrane arm and it is composed of MT-ND5, NDUFB2, NDUFB3, NDUFB7, NDUFB8, NDUFB9 and NDUFAB1
34. NDUFB8 (NADH dehydrogenase [ubiquinone] 1 beta subcomplex subunit 8, mitochondrial) is a component of [this complex].
  Evidence (PMID 30030361): Thus, we now know the complete mammalian cI structure [22,23] and how the subunits are organized in six modules (N, Q, ND1, ND2, ND4 and ND5) The ND5-module corresponds to the distal part of the membrane arm and it is composed of MT-ND5, NDUFB2, NDUFB3, NDUFB7, NDUFB8, NDUFB9 and NDUFAB1
35. NDUFB9 (NADH dehydrogenase [ubiquinone] 1 beta subcomplex subunit 9) is a component of [this complex].
  Evidence (PMID 30030361): Thus, we now know the complete mammalian cI structure [22,23] and how the subunits are organized in six modules (N, Q, ND1, ND2, ND4 and ND5) The ND5-module corresponds to the distal part of the membrane arm and it is composed of MT-ND5, NDUFB2, NDUFB3, NDUFB7, NDUFB8, NDUFB9 and NDUFAB1
36. NDUFC1 (NADH dehydrogenase [ubiquinone] 1 subunit C1, mitochondrial) is a component of [this complex].
  Evidence (PMID 30030361): Thus, we now know the complete mammalian cI structure [22,23] and how the subunits are organized in six modules (N, Q, ND1, ND2, ND4 and ND5) The ND2-module is formed by an initial intermediate that contains MT-ND2, NDUFC1 and NDUFC2 bound to NDUFAF1/CIA30 [49,50], ECSIT [51] and ACAD9 [52,53]. Then, MT-ND3 is added together with TMEM126B [54], forming a larger intermediate to which subunits MT-ND6 and MT-ND4L bind. The latest assembly stages involve the incorporation of subunits NDUFA1, NDUFA10 and NDUFS5 [24,34].
37. NDUFC2 (NADH dehydrogenase [ubiquinone] 1 subunit C2) is a component of [this complex].
  Evidence (PMID 30030361): Thus, we now know the complete mammalian cI structure [22,23] and how the subunits are organized in six modules (N, Q, ND1, ND2, ND4 and ND5) The ND2-module is formed by an initial intermediate that contains MT-ND2, NDUFC1 and NDUFC2 bound to NDUFAF1/CIA30 [49,50], ECSIT [51] and ACAD9 [52,53]. Then, MT-ND3 is added together with TMEM126B [54], forming a larger intermediate to which subunits MT-ND6 and MT-ND4L bind. The latest assembly stages involve the incorporation of subunits NDUFA1, NDUFA10 and NDUFS5 [24,34].
38. NDUFS1 (NADH-ubiquinone oxidoreductase 75 kDa subunit, mitochondrial) is a component of [this complex].
  Evidence (PMID 30030361): Thus, we now know the complete mammalian cI structure [22,23] and how the subunits are organized in six modules (N, Q, ND1, ND2, ND4 and ND5)The N-module, which is the tip of the hydrophilic arm and the last one to be incorporated [30,35], results from the assembly of NDUFV1, NDUFV2, NDUFS1 and NDUFA2 [34], to which NDUFA6, NDUFA7, NDUFA12, NDUFS4, NDUFS6 and NDUFV3 must be further associated with to complete the module [24].
39. NDUFS2 (NADH dehydrogenase [ubiquinone] iron-sulfur protein 2, mitochondrial) is a component of [this complex].
  Evidence (PMID 30030361): Thus, we now know the complete mammalian cI structure [22,23] and how the subunits are organized in six modules (N, Q, ND1, ND2, ND4 and ND5) The Q-module is built through the association of NDUFA5, NDUFS2 and NDUFS3 plus NDUFS7 and NDUFS8. The chaperones NDUFAF3/C3ORF60 and NDUFAF4/C6ORF66 [36,37] remain bound to this module until the final assembly steps [34]. NDUFAF6/C8ORF38 [38] also seems to participate in the assembly of the Q-module [24,39]. NDUFAF3, 4 and 6, are necessary to maintain normal MT-ND1 synthesis [40,41]. NDUFAF5 adds a hydroxyl group to Arg73 of NDUFS7 [42] and NDUFAF7 dimethylates NDUFS2 in Arg85 [43], an essential modification for cI assembly [44]. NUBPL/IND1 delivers [4Fe–4S] clusters specifically to the N- and Q-module subunits [45,46].
40. NDUFS3 (NADH dehydrogenase [ubiquinone] iron-sulfur protein 3, mitochondrial) is a component of [this complex].
  Evidence (PMID 30030361): Thus, we now know the complete mammalian cI structure [22,23] and how the subunits are organized in six modules (N, Q, ND1, ND2, ND4 and ND5) The Q-module is built through the association of NDUFA5, NDUFS2 and NDUFS3 plus NDUFS7 and NDUFS8. The chaperones NDUFAF3/C3ORF60 and NDUFAF4/C6ORF66 [36,37] remain bound to this module until the final assembly steps [34]. NDUFAF6/C8ORF38 [38] also seems to participate in the assembly of the Q-module [24,39]. NDUFAF3, 4 and 6, are necessary to maintain normal MT-ND1 synthesis [40,41]. NDUFAF5 adds a hydroxyl group to Arg73 of NDUFS7 [42] and NDUFAF7 dimethylates NDUFS2 in Arg85 [43], an essential modification for cI assembly [44]. NUBPL/IND1 delivers [4Fe–4S] clusters specifically to the N- and Q-module subunits [45,46].
41. NDUFS4 (NADH dehydrogenase [ubiquinone] iron-sulfur protein 4, mitochondrial) is a component of [this complex].
  Evidence (PMID 30030361): Thus, we now know the complete mammalian cI structure [22,23] and how the subunits are organized in six modules (N, Q, ND1, ND2, ND4 and ND5)The N-module, which is the tip of the hydrophilic arm and the last one to be incorporated [30,35], results from the assembly of NDUFV1, NDUFV2, NDUFS1 and NDUFA2 [34], to which NDUFA6, NDUFA7, NDUFA12, NDUFS4, NDUFS6 and NDUFV3 must be further associated with to complete the module [24].
42. NDUFS5 (NADH dehydrogenase [ubiquinone] iron-sulfur protein 5) is a component of [this complex].
  Evidence (PMID 30030361): Thus, we now know the complete mammalian cI structure [22,23] and how the subunits are organized in six modules (N, Q, ND1, ND2, ND4 and ND5) The ND2-module is formed by an initial intermediate that contains MT-ND2, NDUFC1 and NDUFC2 bound to NDUFAF1/CIA30 [49,50], ECSIT [51] and ACAD9 [52,53]. Then, MT-ND3 is added together with TMEM126B [54], forming a larger intermediate to which subunits MT-ND6 and MT-ND4L bind. The latest assembly stages involve the incorporation of subunits NDUFA1, NDUFA10 and NDUFS5 [24,34].
43. NDUFS6 (NADH dehydrogenase [ubiquinone] iron-sulfur protein 6, mitochondrial) is a component of [this complex].
  Evidence (PMID 30030361): Thus, we now know the complete mammalian cI structure [22,23] and how the subunits are organized in six modules (N, Q, ND1, ND2, ND4 and ND5)The N-module, which is the tip of the hydrophilic arm and the last one to be incorporated [30,35], results from the assembly of NDUFV1, NDUFV2, NDUFS1 and NDUFA2 [34], to which NDUFA6, NDUFA7, NDUFA12, NDUFS4, NDUFS6 and NDUFV3 must be further associated with to complete the module [24].
44. NDUFS7 (NADH dehydrogenase [ubiquinone] iron-sulfur protein 7, mitochondrial) is a component of [this complex].
  Evidence (PMID 30030361): Thus, we now know the complete mammalian cI structure [22,23] and how the subunits are organized in six modules (N, Q, ND1, ND2, ND4 and ND5) The Q-module is built through the association of NDUFA5, NDUFS2 and NDUFS3 plus NDUFS7 and NDUFS8. The chaperones NDUFAF3/C3ORF60 and NDUFAF4/C6ORF66 [36,37] remain bound to this module until the final assembly steps [34]. NDUFAF6/C8ORF38 [38] also seems to participate in the assembly of the Q-module [24,39]. NDUFAF3, 4 and 6, are necessary to maintain normal MT-ND1 synthesis [40,41]. NDUFAF5 adds a hydroxyl group to Arg73 of NDUFS7 [42] and NDUFAF7 dimethylates NDUFS2 in Arg85 [43], an essential modification for cI assembly [44]. NUBPL/IND1 delivers [4Fe–4S] clusters specifically to the N- and Q-module subunits [45,46].
45. NDUFS8 (NADH dehydrogenase [ubiquinone] iron-sulfur protein 8, mitochondrial) is a component of [this complex].
  Evidence (PMID 30030361): Thus, we now know the complete mammalian cI structure [22,23] and how the subunits are organized in six modules (N, Q, ND1, ND2, ND4 and ND5) The Q-module is built through the association of NDUFA5, NDUFS2 and NDUFS3 plus NDUFS7 and NDUFS8. The chaperones NDUFAF3/C3ORF60 and NDUFAF4/C6ORF66 [36,37] remain bound to this module until the final assembly steps [34]. NDUFAF6/C8ORF38 [38] also seems to participate in the assembly of the Q-module [24,39]. NDUFAF3, 4 and 6, are necessary to maintain normal MT-ND1 synthesis [40,41]. NDUFAF5 adds a hydroxyl group to Arg73 of NDUFS7 [42] and NDUFAF7 dimethylates NDUFS2 in Arg85 [43], an essential modification for cI assembly [44]. NUBPL/IND1 delivers [4Fe–4S] clusters specifically to the N- and Q-module subunits [45,46].
46. NDUFV1 (NADH dehydrogenase [ubiquinone] flavoprotein 1, mitochondrial) is a component of [this complex].
  Evidence (PMID 30030361): Thus, we now know the complete mammalian cI structure [22,23] and how the subunits are organized in six modules (N, Q, ND1, ND2, ND4 and ND5)The N-module, which is the tip of the hydrophilic arm and the last one to be incorporated [30,35], results from the assembly of NDUFV1, NDUFV2, NDUFS1 and NDUFA2 [34], to which NDUFA6, NDUFA7, NDUFA12, NDUFS4, NDUFS6 and NDUFV3 must be further associated with to complete the module [24].
47. NDUFV2 (NADH dehydrogenase [ubiquinone] flavoprotein 2, mitochondrial) is a component of [this complex].
  Evidence (PMID 30030361): Thus, we now know the complete mammalian cI structure [22,23] and how the subunits are organized in six modules (N, Q, ND1, ND2, ND4 and ND5)The N-module, which is the tip of the hydrophilic arm and the last one to be incorporated [30,35], results from the assembly of NDUFV1, NDUFV2, NDUFS1 and NDUFA2 [34], to which NDUFA6, NDUFA7, NDUFA12, NDUFS4, NDUFS6 and NDUFV3 must be further associated with to complete the module [24].
48. NDUFV3 (NADH dehydrogenase [ubiquinone] flavoprotein 3, mitochondrial) is a component of [this complex].
  Evidence (PMID 30030361): Thus, we now know the complete mammalian cI structure [22,23] and how the subunits are organized in six modules (N, Q, ND1, ND2, ND4 and ND5)The N-module, which is the tip of the hydrophilic arm and the last one to be incorporated [30,35], results from the assembly of NDUFV1, NDUFV2, NDUFS1 and NDUFA2 [34], to which NDUFA6, NDUFA7, NDUFA12, NDUFS4, NDUFS6 and NDUFV3 must be further associated with to complete the module [24].

Regulated entity: NADH-ubiquinone oxidoreductase-Mitochondrial respiratory chain complex I
Identifier: SIGNOR-C277
Members: NDUFS8, NDUFAB1, NDUFA1, NDUFS4, NDUFB5, NDUFB3, NDUFC1, NDUFA2, NDUFS5, NDUFS7, NDUFS2, NDUFS6, NDUFB1, NDUFS3, NDUFB6, NDUFA3, NDUFB4, NDUFB8, NDUFB2, NDUFA7, NDUFC2, NDUFA10, NDUFB10, MT-ND1, MT-ND2, MT-ND3, MT-ND4L, MT-ND4, MT-ND5, MT-ND6, NDUFB7, NDUFV2, NDUFS1, NDUFV1, NDUFA8, NDUFV3, NDUFA6, NDUFA5, NDUFA9, NDUFA11, NDUFB11, NDUFA13, NDUFA12, NDUFB9